Pathway: dimethylallyl diphosphate biosynthesis
Organism: Leifsonia xyli subsp. xyli (strain CTCB07)

Class: Isoprenoid biosynthesis

Sub-pathway: dimethylallyl diphosphate from (2E)-4-hydroxy-3-methylbutenyl diphosphate
Step 1 of 1: 4-hydroxy-3-methylbut-2-enyl diphosphate reductase, gene ispH (Lxx16760), UniProt Q6ADV0, EC 1.17.7.4
  isopentenyl diphosphate + 2 oxidized [2Fe-2S]-[ferredoxin] + H2O = (2E)-4-hydroxy-3-methylbut-2-enyl diphosphate + 2 reduced [2Fe-2S]-[ferredoxin] + 2 H(+) [RHEA:24488]
  dimethylallyl diphosphate + 2 oxidized [2Fe-2S]-[ferredoxin] + H2O = (2E)-4-hydroxy-3-methylbut-2-enyl diphosphate + 2 reduced [2Fe-2S]-[ferredoxin] + 2 H(+) [RHEA:24825]
  Cofactors: [4Fe-4S] cluster
  Evidence for the pathway: by sequence model

Sub-pathway: dimethylallyl diphosphate from isopentenyl diphosphate
Step 1 of 1: Isopentenyl-diphosphate Delta-isomerase, gene idi (Lxx23810), UniProt Q6AC73, EC 5.3.3.2
  isopentenyl diphosphate = dimethylallyl diphosphate [RHEA:23284]
  Cofactors: Mg(2+), Mn(2+)
  Location: Cytoplasm
  Function: Catalyzes the 1,3-allylic rearrangement of the homoallylic substrate isopentenyl (IPP) to its highly electrophilic allylic isomer, dimethylallyl diphosphate (DMAPP).
  Evidence for the pathway: by sequence model
